Pathway: glycosylphosphatidylinositol-anchor biosynthesis
Organism: Gallus gallus (Chicken)

Class: Glycolipid biosynthesis

Member: GPI alpha-1,4-mannosyltransferase I, catalytic subunit, gene PIGM, UniProt Q5F380, EC 2.4.1.-
  a 2-acyl-6-alpha-D-glucosaminyl-1-(1-radyl,2-acyl-sn-glycero-3-phospho)-1D-myo-inositol + a di-trans,poly-cis-dolichyl beta-D-mannosyl phosphate => a 2-acyl-6-(alpha-D-mannosyl-(1->4)-alpha-D-glucosaminyl)-1-(1-radyl,2-acyl-sn-glycero-3-phospho)-1D-myo-inositol + a di-trans,poly-cis-dolichyl phosphate + H(+) [RHEA:60500]
  Location: Endoplasmic reticulum membrane; Multi-pass membrane protein
  Function: Catalytic subunit of the glycosylphosphatidylinositol-mannosyltransferase I complex which catalyzes the transfer of the first mannose, via an alpha-1,4 bond from a dolichol-phosphate-mannose (Dol-P-Man) to a 2-acyl-6-alpha-D-glucosaminyl-1-(1-radyl,2-acyl-sn-glycero-3-phospho)-1D-myo-inositol (glucosaminyl acyl phosphatidylinositol, GlcN-(acyl)PI) intermediate to generate 2-acyl-6-(alpha-D-mannosyl-(1->4)-alpha-D-glucosaminyl)-1-(1-radyl,2-acyl-sn-glycero-3-phospho)-1D-myo-inositol (also termed H2) and participates in the sixth step of the glycosylphosphatidylinositol-anchor biosynthesis.
  Evidence for the pathway: by similarity
